# Dystrophin-glycoprotein complex (DGC)
Organism: Mus musculus
Source: CORUM 5.0

Subunits:
1. Dag1
2. Lats2
3. Sgcd
4. Yap1